Pathway figure: Process flow diagram of signaling pathway
Paper: Early activation of nSMase2/ceramide pathway in astrocytes is involved in ischemia-associated neuronal damage via inflammation in rat hippocampi. LiZe Gu, et al. J Neuroinflammation. 2013;10:109-109. PMC3844623, Figure 9
Text mining of the figure suggests these Homo sapiens genes: MAPK1, MAPK9, MAPK10, TNFRSF1A, EED, MAPK14, MAPK13, MAPK12, SMPD3, MAPK11, TNF, NFKB1, MAPK3, MAPK8

Caption: Process flow diagram of signaling pathway. Specific accumulation of ceramide in astrocytes can be induced by cerebral ischemia-reperfusion (I/R), of which activation of neutral sphingomyelinase 2 (nSMase2) by the A2B adenosine receptor (A2BAR)/p38 mitogen-activated protein kinase (p38MAPK) pathway is the major mechanism for ceramide production. Meanwhile, the binding of the TNF-αR-RACK1-EED complex via their WD repeat domains with nSMase2 can initiate its activity only in part. More importantly, the ischemia-induced accumulation of ceramide in astrocytes can upregulate the generation of proinflammatory factors such as interleukin 1β (IL-1β), IL-6 and tumor necrosis factor α (TNF-α) mediated by nuclear factor κB (NF-κB), leading to secondary damage of hippocampal neurons.
